methacrylaldehyde (part 4 of 27)
Homo sapiens, Comparative Toxicogenomics Database, MeSH C039175

- [Acrolein co-treated with methacrylaldehyde co-treated with alpha-pinene co-treated with Ozone] results in decreased expression of C5ORF24 mRNA (PMID 32699268)
- [Air Pollutants results in increased abundance of [Acrolein co-treated with methacrylaldehyde co-treated with alpha-pinene co-treated with Ozone]] which results in decreased expression of C5ORF24 mRNA (PMID 32699268)
- [Acrolein co-treated with methacrylaldehyde co-treated with alpha-pinene co-treated with Ozone] results in decreased expression of CABIN1 mRNA (PMID 32699268)
- [Air Pollutants results in increased abundance of [Acrolein co-treated with methacrylaldehyde co-treated with alpha-pinene co-treated with Ozone]] which results in decreased expression of CABIN1 mRNA (PMID 32699268)
- [Acrolein co-treated with methacrylaldehyde co-treated with Ozone] results in decreased expression of CACYBP mRNA (PMID 32845096)
- [Acrolein co-treated with methacrylaldehyde co-treated with alpha-pinene co-treated with Ozone] results in decreased expression of CAD mRNA (PMID 32699268)
- [Air Pollutants results in increased abundance of [Acrolein co-treated with methacrylaldehyde co-treated with alpha-pinene co-treated with Ozone]] which results in decreased expression of CAD mRNA (PMID 32699268)
- [Acrolein co-treated with methacrylaldehyde co-treated with alpha-pinene co-treated with Ozone] results in increased oxidation of CALCOCO2 mRNA (PMID 32699268)
- [Air Pollutants results in increased abundance of [Acrolein co-treated with methacrylaldehyde co-treated with alpha-pinene co-treated with Ozone]] which results in increased oxidation of CALCOCO2 mRNA (PMID 32699268)
- [Acrolein co-treated with methacrylaldehyde co-treated with alpha-pinene co-treated with Ozone] results in decreased expression of CALD1 mRNA (PMID 32699268)
- [Acrolein co-treated with methacrylaldehyde co-treated with Ozone] results in increased oxidation of CALD1 mRNA (PMID 32845096)
- [Air Pollutants results in increased abundance of [Acrolein co-treated with methacrylaldehyde co-treated with alpha-pinene co-treated with Ozone]] which results in decreased expression of CALD1 mRNA (PMID 32699268)
- [Acrolein co-treated with methacrylaldehyde co-treated with alpha-pinene co-treated with Ozone] results in increased expression of and results in increased oxidation of CALM1 mRNA (PMID 32699268)
- [Acrolein co-treated with methacrylaldehyde co-treated with Ozone] results in increased oxidation of CALM1 mRNA (PMID 32845096)
- [Air Pollutants results in increased abundance of [Acrolein co-treated with methacrylaldehyde co-treated with alpha-pinene co-treated with Ozone]] which results in increased expression of and results in increased oxidation of CALM1 mRNA (PMID 32699268)
- [Acrolein co-treated with methacrylaldehyde co-treated with alpha-pinene co-treated with Ozone] results in decreased expression of CALM2 mRNA (PMID 32699268)
- [Air Pollutants results in increased abundance of [Acrolein co-treated with methacrylaldehyde co-treated with alpha-pinene co-treated with Ozone]] which results in decreased expression of CALM2 mRNA (PMID 32699268)
- [Acrolein co-treated with methacrylaldehyde co-treated with alpha-pinene co-treated with Ozone] results in increased oxidation of CALR mRNA (PMID 32699268)
- [Acrolein co-treated with methacrylaldehyde co-treated with Ozone] results in increased oxidation of CALR mRNA (PMID 32845096)
- [Air Pollutants results in increased abundance of [Acrolein co-treated with methacrylaldehyde co-treated with alpha-pinene co-treated with Ozone]] which results in increased oxidation of CALR mRNA (PMID 32699268)
- [Acrolein co-treated with methacrylaldehyde co-treated with alpha-pinene co-treated with Ozone] results in decreased expression of CAMK4 mRNA (PMID 32699268)
- [Air Pollutants results in increased abundance of [Acrolein co-treated with methacrylaldehyde co-treated with alpha-pinene co-treated with Ozone]] which results in decreased expression of CAMK4 mRNA (PMID 32699268)
- [Acrolein co-treated with methacrylaldehyde co-treated with alpha-pinene co-treated with Ozone] results in increased oxidation of CAMKK1 mRNA (PMID 32699268)
- [Air Pollutants results in increased abundance of [Acrolein co-treated with methacrylaldehyde co-treated with alpha-pinene co-treated with Ozone]] which results in increased oxidation of CAMKK1 mRNA (PMID 32699268)
- [Acrolein co-treated with methacrylaldehyde co-treated with alpha-pinene co-treated with Ozone] results in decreased expression of CAMSAP1 mRNA (PMID 32699268)
- [Air Pollutants results in increased abundance of [Acrolein co-treated with methacrylaldehyde co-treated with alpha-pinene co-treated with Ozone]] which results in decreased expression of CAMSAP1 mRNA (PMID 32699268)
- [Acrolein co-treated with methacrylaldehyde co-treated with alpha-pinene co-treated with Ozone] results in increased expression of CANT1 mRNA (PMID 32699268)
- [Air Pollutants results in increased abundance of [Acrolein co-treated with methacrylaldehyde co-treated with alpha-pinene co-treated with Ozone]] which results in increased expression of CANT1 mRNA (PMID 32699268)
- [Acrolein co-treated with methacrylaldehyde co-treated with alpha-pinene co-treated with Ozone] results in decreased expression of and results in increased oxidation of CANX mRNA (PMID 32699268)
- [Air Pollutants results in increased abundance of [Acrolein co-treated with methacrylaldehyde co-treated with alpha-pinene co-treated with Ozone]] which results in decreased expression of and results in increased oxidation of CANX mRNA (PMID 32699268)
- [Acrolein co-treated with methacrylaldehyde co-treated with alpha-pinene co-treated with Ozone] results in increased oxidation of CAP1 mRNA (PMID 32699268)
- [Acrolein co-treated with methacrylaldehyde co-treated with Ozone] results in increased oxidation of CAP1 mRNA (PMID 32845096)
- [Air Pollutants results in increased abundance of [Acrolein co-treated with methacrylaldehyde co-treated with alpha-pinene co-treated with Ozone]] which results in increased oxidation of CAP1 mRNA (PMID 32699268)
- [Acrolein co-treated with methacrylaldehyde co-treated with alpha-pinene co-treated with Ozone] results in increased oxidation of CAPG mRNA (PMID 32699268)
- [Acrolein co-treated with methacrylaldehyde co-treated with Ozone] results in increased oxidation of CAPG mRNA (PMID 32845096)
- [Air Pollutants results in increased abundance of [Acrolein co-treated with methacrylaldehyde co-treated with alpha-pinene co-treated with Ozone]] which results in increased oxidation of CAPG mRNA (PMID 32699268)
- [Acrolein co-treated with methacrylaldehyde co-treated with Ozone] results in increased oxidation of CAPN1 mRNA (PMID 32845096)
- [Acrolein co-treated with methacrylaldehyde co-treated with alpha-pinene co-treated with Ozone] results in increased oxidation of CAPN10 mRNA (PMID 32699268)
- [Air Pollutants results in increased abundance of [Acrolein co-treated with methacrylaldehyde co-treated with alpha-pinene co-treated with Ozone]] which results in increased oxidation of CAPN10 mRNA (PMID 32699268)
- [Acrolein co-treated with methacrylaldehyde co-treated with Ozone] results in decreased expression of CAPN2 mRNA (PMID 32845096)
- [Acrolein co-treated with methacrylaldehyde co-treated with alpha-pinene co-treated with Ozone] results in increased expression of CAPN5 mRNA (PMID 32699268)
- [Air Pollutants results in increased abundance of [Acrolein co-treated with methacrylaldehyde co-treated with alpha-pinene co-treated with Ozone]] which results in increased expression of CAPN5 mRNA (PMID 32699268)
- [Acrolein co-treated with methacrylaldehyde co-treated with alpha-pinene co-treated with Ozone] results in decreased expression of and results in increased oxidation of CAPRIN1 mRNA (PMID 32699268)
- [Acrolein co-treated with methacrylaldehyde co-treated with Ozone] results in increased oxidation of CAPRIN1 mRNA (PMID 32845096)
- [Air Pollutants results in increased abundance of [Acrolein co-treated with methacrylaldehyde co-treated with alpha-pinene co-treated with Ozone]] which results in decreased expression of and results in increased oxidation of CAPRIN1 mRNA (PMID 32699268)
- [Acrolein co-treated with methacrylaldehyde co-treated with alpha-pinene co-treated with Ozone] results in increased oxidation of CAPZA1 mRNA (PMID 32699268)
- [Air Pollutants results in increased abundance of [Acrolein co-treated with methacrylaldehyde co-treated with alpha-pinene co-treated with Ozone]] which results in increased oxidation of CAPZA1 mRNA (PMID 32699268)
- [Acrolein co-treated with methacrylaldehyde co-treated with alpha-pinene co-treated with Ozone] results in increased expression of CARHSP1 mRNA (PMID 32699268)
- [Air Pollutants results in increased abundance of [Acrolein co-treated with methacrylaldehyde co-treated with alpha-pinene co-treated with Ozone]] which results in increased expression of CARHSP1 mRNA (PMID 32699268)
- [Acrolein co-treated with methacrylaldehyde co-treated with alpha-pinene co-treated with Ozone] results in increased oxidation of CASP1 mRNA (PMID 32699268)
- [Air Pollutants results in increased abundance of [Acrolein co-treated with methacrylaldehyde co-treated with alpha-pinene co-treated with Ozone]] which results in increased oxidation of CASP1 mRNA (PMID 32699268)
- [Acrolein co-treated with methacrylaldehyde co-treated with alpha-pinene co-treated with Ozone] affects the expression of CASP10 mRNA (PMID 32699268)
- [Acrolein co-treated with methacrylaldehyde co-treated with Ozone] affects the expression of CASP10 mRNA (PMID 32845096)
- [Air Pollutants results in increased abundance of [Acrolein co-treated with methacrylaldehyde co-treated with alpha-pinene co-treated with Ozone]] which affects the expression of CASP10 mRNA (PMID 32699268)
- [Acrolein co-treated with methacrylaldehyde co-treated with alpha-pinene co-treated with Ozone] results in increased expression of CASP7 mRNA (PMID 32699268)
- [Acrolein co-treated with methacrylaldehyde co-treated with Ozone] results in increased expression of CASP7 mRNA (PMID 32845096)
- [Air Pollutants results in increased abundance of [Acrolein co-treated with methacrylaldehyde co-treated with alpha-pinene co-treated with Ozone]] which results in increased expression of CASP7 mRNA (PMID 32699268)
- [Acrolein co-treated with methacrylaldehyde co-treated with alpha-pinene co-treated with Ozone] results in increased oxidation of CAST mRNA (PMID 32699268)
- [Air Pollutants results in increased abundance of [Acrolein co-treated with methacrylaldehyde co-treated with alpha-pinene co-treated with Ozone]] which results in increased oxidation of CAST mRNA (PMID 32699268)
- [Acrolein co-treated with methacrylaldehyde co-treated with alpha-pinene co-treated with Ozone] results in decreased expression of CAV1 mRNA (PMID 32699268)
- [Air Pollutants results in increased abundance of [Acrolein co-treated with methacrylaldehyde co-treated with alpha-pinene co-treated with Ozone]] which results in decreased expression of CAV1 mRNA (PMID 32699268)
- [Acrolein co-treated with methacrylaldehyde co-treated with alpha-pinene co-treated with Ozone] results in decreased expression of CBL mRNA (PMID 32699268)
- [Air Pollutants results in increased abundance of [Acrolein co-treated with methacrylaldehyde co-treated with alpha-pinene co-treated with Ozone]] which results in decreased expression of CBL mRNA (PMID 32699268)
- [Acrolein co-treated with methacrylaldehyde co-treated with alpha-pinene co-treated with Ozone] results in increased expression of CBLB mRNA (PMID 32699268)
- [Air Pollutants results in increased abundance of [Acrolein co-treated with methacrylaldehyde co-treated with alpha-pinene co-treated with Ozone]] which results in increased expression of CBLB mRNA (PMID 32699268)
- [Acrolein co-treated with methacrylaldehyde co-treated with alpha-pinene co-treated with Ozone] results in increased expression of CBS mRNA (PMID 32699268)
- [Air Pollutants results in increased abundance of [Acrolein co-treated with methacrylaldehyde co-treated with alpha-pinene co-treated with Ozone]] which results in increased expression of CBS mRNA (PMID 32699268)
- [Acrolein co-treated with methacrylaldehyde co-treated with alpha-pinene co-treated with Ozone] results in decreased expression of CBX6 mRNA (PMID 32699268)
- [Air Pollutants results in increased abundance of [Acrolein co-treated with methacrylaldehyde co-treated with alpha-pinene co-treated with Ozone]] which results in decreased expression of CBX6 mRNA (PMID 32699268)
- [Acrolein co-treated with methacrylaldehyde co-treated with alpha-pinene co-treated with Ozone] results in increased oxidation of CC2D2A mRNA (PMID 32699268)
- [Air Pollutants results in increased abundance of [Acrolein co-treated with methacrylaldehyde co-treated with alpha-pinene co-treated with Ozone]] which results in increased oxidation of CC2D2A mRNA (PMID 32699268)
- [Acrolein co-treated with methacrylaldehyde co-treated with alpha-pinene co-treated with Ozone] results in increased oxidation of CCDC12 mRNA (PMID 32699268)
- [Air Pollutants results in increased abundance of [Acrolein co-treated with methacrylaldehyde co-treated with alpha-pinene co-treated with Ozone]] which results in increased oxidation of CCDC12 mRNA (PMID 32699268)
- [Acrolein co-treated with methacrylaldehyde co-treated with alpha-pinene co-treated with Ozone] results in increased oxidation of CCDC68 mRNA (PMID 32699268)
- [Air Pollutants results in increased abundance of [Acrolein co-treated with methacrylaldehyde co-treated with alpha-pinene co-treated with Ozone]] which results in increased oxidation of CCDC68 mRNA (PMID 32699268)
- [Acrolein co-treated with methacrylaldehyde co-treated with Ozone] results in increased expression of CCDC82 mRNA (PMID 32845096)
- [Acrolein co-treated with methacrylaldehyde co-treated with alpha-pinene co-treated with Ozone] results in increased oxidation of CCDC86 mRNA (PMID 32699268)
- [Air Pollutants results in increased abundance of [Acrolein co-treated with methacrylaldehyde co-treated with alpha-pinene co-treated with Ozone]] which results in increased oxidation of CCDC86 mRNA (PMID 32699268)
- [Acrolein co-treated with methacrylaldehyde co-treated with alpha-pinene co-treated with Ozone] results in decreased expression of and results in increased oxidation of CCDC88A mRNA (PMID 32699268)
- [Air Pollutants results in increased abundance of [Acrolein co-treated with methacrylaldehyde co-treated with alpha-pinene co-treated with Ozone]] which results in decreased expression of and results in increased oxidation of CCDC88A mRNA (PMID 32699268)
- [Acrolein co-treated with methacrylaldehyde co-treated with alpha-pinene co-treated with Ozone] results in increased oxidation of CCNB1 mRNA (PMID 32699268)
- [Air Pollutants results in increased abundance of [Acrolein co-treated with methacrylaldehyde co-treated with alpha-pinene co-treated with Ozone]] which results in increased oxidation of CCNB1 mRNA (PMID 32699268)
- [Acrolein co-treated with methacrylaldehyde co-treated with alpha-pinene co-treated with Ozone] results in increased oxidation of CCNB1IP1 mRNA (PMID 32699268)
- [Air Pollutants results in increased abundance of [Acrolein co-treated with methacrylaldehyde co-treated with alpha-pinene co-treated with Ozone]] which results in increased oxidation of CCNB1IP1 mRNA (PMID 32699268)
- [Acrolein co-treated with methacrylaldehyde co-treated with alpha-pinene co-treated with Ozone] results in increased oxidation of CCNG1 mRNA (PMID 32699268)
- [Acrolein co-treated with methacrylaldehyde co-treated with Ozone] results in increased expression of CCNG1 mRNA (PMID 32845096)
- [Air Pollutants results in increased abundance of [Acrolein co-treated with methacrylaldehyde co-treated with alpha-pinene co-treated with Ozone]] which results in increased oxidation of CCNG1 mRNA (PMID 32699268)
- [Acrolein co-treated with methacrylaldehyde co-treated with alpha-pinene co-treated with Ozone] results in decreased expression of CCNG2 mRNA (PMID 32699268)
- [Air Pollutants results in increased abundance of [Acrolein co-treated with methacrylaldehyde co-treated with alpha-pinene co-treated with Ozone]] which results in decreased expression of CCNG2 mRNA (PMID 32699268)
- [Acrolein co-treated with methacrylaldehyde co-treated with alpha-pinene co-treated with Ozone] results in increased oxidation of CCNI mRNA (PMID 32699268)
- [Air Pollutants results in increased abundance of [Acrolein co-treated with methacrylaldehyde co-treated with alpha-pinene co-treated with Ozone]] which results in increased oxidation of CCNI mRNA (PMID 32699268)
- [Acrolein co-treated with methacrylaldehyde co-treated with alpha-pinene co-treated with Ozone] results in increased oxidation of CCNJL mRNA (PMID 32699268)
- [Air Pollutants results in increased abundance of [Acrolein co-treated with methacrylaldehyde co-treated with alpha-pinene co-treated with Ozone]] which results in increased oxidation of CCNJL mRNA (PMID 32699268)
- [Acrolein co-treated with methacrylaldehyde co-treated with alpha-pinene co-treated with Ozone] results in decreased expression of CCNL1 mRNA (PMID 32699268)
- [Air Pollutants results in increased abundance of [Acrolein co-treated with methacrylaldehyde co-treated with alpha-pinene co-treated with Ozone]] which results in decreased expression of CCNL1 mRNA (PMID 32699268)
- [Acrolein co-treated with methacrylaldehyde co-treated with alpha-pinene co-treated with Ozone] results in increased expression of CCNT2 mRNA (PMID 32699268)
- [Acrolein co-treated with methacrylaldehyde co-treated with Ozone] results in increased expression of CCNT2 mRNA (PMID 32845096)
- [Air Pollutants results in increased abundance of [Acrolein co-treated with methacrylaldehyde co-treated with alpha-pinene co-treated with Ozone]] which results in increased expression of CCNT2 mRNA (PMID 32699268)
- [Acrolein co-treated with methacrylaldehyde co-treated with alpha-pinene co-treated with Ozone] results in increased oxidation of CCNY mRNA (PMID 32699268)
- [Air Pollutants results in increased abundance of [Acrolein co-treated with methacrylaldehyde co-treated with alpha-pinene co-treated with Ozone]] which results in increased oxidation of CCNY mRNA (PMID 32699268)
- [Acrolein co-treated with methacrylaldehyde co-treated with alpha-pinene co-treated with Ozone] results in increased oxidation of CCNYL1 mRNA (PMID 32699268)
- [Air Pollutants results in increased abundance of [Acrolein co-treated with methacrylaldehyde co-treated with alpha-pinene co-treated with Ozone]] which results in increased oxidation of CCNYL1 mRNA (PMID 32699268)
- [Acrolein co-treated with methacrylaldehyde co-treated with Ozone] results in increased expression of CCS mRNA (PMID 32845096)
- [Acrolein co-treated with methacrylaldehyde co-treated with Ozone] results in decreased expression of CCT3 mRNA (PMID 32845096)
- [Acrolein co-treated with methacrylaldehyde co-treated with alpha-pinene co-treated with Ozone] results in increased oxidation of CCT6A mRNA (PMID 32699268)
- [Air Pollutants results in increased abundance of [Acrolein co-treated with methacrylaldehyde co-treated with alpha-pinene co-treated with Ozone]] which results in increased oxidation of CCT6A mRNA (PMID 32699268)
- [Acrolein co-treated with methacrylaldehyde co-treated with alpha-pinene co-treated with Ozone] results in increased oxidation of CCZ1B mRNA (PMID 32699268)
- [Air Pollutants results in increased abundance of [Acrolein co-treated with methacrylaldehyde co-treated with alpha-pinene co-treated with Ozone]] which results in increased oxidation of CCZ1B mRNA (PMID 32699268)
- [Acrolein co-treated with methacrylaldehyde co-treated with alpha-pinene co-treated with Ozone] results in decreased expression of CD164 mRNA (PMID 32699268)
- [Air Pollutants results in increased abundance of [Acrolein co-treated with methacrylaldehyde co-treated with alpha-pinene co-treated with Ozone]] which results in decreased expression of CD164 mRNA (PMID 32699268)
- [Acrolein co-treated with methacrylaldehyde co-treated with Ozone] results in increased expression of CD276 mRNA (PMID 32845096)
- [Acrolein co-treated with methacrylaldehyde co-treated with alpha-pinene co-treated with Ozone] results in increased expression of CD47 mRNA (PMID 32699268)
- [Air Pollutants results in increased abundance of [Acrolein co-treated with methacrylaldehyde co-treated with alpha-pinene co-treated with Ozone]] which results in increased expression of CD47 mRNA (PMID 32699268)
- [Acrolein co-treated with methacrylaldehyde co-treated with Ozone] results in increased oxidation of CD63 mRNA (PMID 32845096)
- [Acrolein co-treated with methacrylaldehyde co-treated with alpha-pinene co-treated with Ozone] results in increased expression of CD81 mRNA (PMID 32699268)
- [Air Pollutants results in increased abundance of [Acrolein co-treated with methacrylaldehyde co-treated with alpha-pinene co-treated with Ozone]] which results in increased expression of CD81 mRNA (PMID 32699268)
- [Acrolein co-treated with methacrylaldehyde co-treated with alpha-pinene co-treated with Ozone] results in increased oxidation of CD83 mRNA (PMID 32699268)
- [Air Pollutants results in increased abundance of [Acrolein co-treated with methacrylaldehyde co-treated with alpha-pinene co-treated with Ozone]] which results in increased oxidation of CD83 mRNA (PMID 32699268)
- [Acrolein co-treated with methacrylaldehyde co-treated with alpha-pinene co-treated with Ozone] results in increased expression of and results in increased oxidation of CD9 mRNA (PMID 32699268)
- [Air Pollutants results in increased abundance of [Acrolein co-treated with methacrylaldehyde co-treated with alpha-pinene co-treated with Ozone]] which results in increased expression of and results in increased oxidation of CD9 mRNA (PMID 32699268)
- [Acrolein co-treated with methacrylaldehyde co-treated with alpha-pinene co-treated with Ozone] results in decreased expression of CDC123 mRNA (PMID 32699268)
- [Air Pollutants results in increased abundance of [Acrolein co-treated with methacrylaldehyde co-treated with alpha-pinene co-treated with Ozone]] which results in decreased expression of CDC123 mRNA (PMID 32699268)
- [Acrolein co-treated with methacrylaldehyde co-treated with alpha-pinene co-treated with Ozone] results in increased oxidation of CDC34 mRNA (PMID 32699268)
- [Air Pollutants results in increased abundance of [Acrolein co-treated with methacrylaldehyde co-treated with alpha-pinene co-treated with Ozone]] which results in increased oxidation of CDC34 mRNA (PMID 32699268)
- [Acrolein co-treated with methacrylaldehyde co-treated with alpha-pinene co-treated with Ozone] results in increased oxidation of CDC42EP4 mRNA (PMID 32699268)
- [Air Pollutants results in increased abundance of [Acrolein co-treated with methacrylaldehyde co-treated with alpha-pinene co-treated with Ozone]] which results in increased oxidation of CDC42EP4 mRNA (PMID 32699268)
- [Acrolein co-treated with methacrylaldehyde co-treated with alpha-pinene co-treated with Ozone] results in increased oxidation of CDC45 mRNA (PMID 32699268)
- [Air Pollutants results in increased abundance of [Acrolein co-treated with methacrylaldehyde co-treated with alpha-pinene co-treated with Ozone]] which results in increased oxidation of CDC45 mRNA (PMID 32699268)
- [Acrolein co-treated with methacrylaldehyde co-treated with alpha-pinene co-treated with Ozone] results in increased oxidation of CDCA7 mRNA (PMID 32699268)
- [Air Pollutants results in increased abundance of [Acrolein co-treated with methacrylaldehyde co-treated with alpha-pinene co-treated with Ozone]] which results in increased oxidation of CDCA7 mRNA (PMID 32699268)
- [Acrolein co-treated with methacrylaldehyde co-treated with alpha-pinene co-treated with Ozone] results in increased oxidation of CDCA7L mRNA (PMID 32699268)
- [Air Pollutants results in increased abundance of [Acrolein co-treated with methacrylaldehyde co-treated with alpha-pinene co-treated with Ozone]] which results in increased oxidation of CDCA7L mRNA (PMID 32699268)
- [Acrolein co-treated with methacrylaldehyde co-treated with alpha-pinene co-treated with Ozone] results in increased expression of and results in increased oxidation of CDH1 mRNA (PMID 32699268)
- [Air Pollutants results in increased abundance of [Acrolein co-treated with methacrylaldehyde co-treated with alpha-pinene co-treated with Ozone]] which results in increased expression of and results in increased oxidation of CDH1 mRNA (PMID 32699268)
- [Acrolein co-treated with methacrylaldehyde co-treated with alpha-pinene co-treated with Ozone] results in increased oxidation of CDH24 mRNA (PMID 32699268)
- [Air Pollutants results in increased abundance of [Acrolein co-treated with methacrylaldehyde co-treated with alpha-pinene co-treated with Ozone]] which results in increased oxidation of CDH24 mRNA (PMID 32699268)
- [Acrolein co-treated with methacrylaldehyde co-treated with alpha-pinene co-treated with Ozone] results in increased expression of CDIN1 mRNA (PMID 32699268)
- [Air Pollutants results in increased abundance of [Acrolein co-treated with methacrylaldehyde co-treated with alpha-pinene co-treated with Ozone]] which results in increased expression of CDIN1 mRNA (PMID 32699268)
- [Acrolein co-treated with methacrylaldehyde co-treated with alpha-pinene co-treated with Ozone] results in increased oxidation of CDK5RAP1 mRNA (PMID 32699268)
- [Air Pollutants results in increased abundance of [Acrolein co-treated with methacrylaldehyde co-treated with alpha-pinene co-treated with Ozone]] which results in increased oxidation of CDK5RAP1 mRNA (PMID 32699268)
- [Acrolein co-treated with methacrylaldehyde co-treated with alpha-pinene co-treated with Ozone] results in increased oxidation of CDK5RAP2 mRNA (PMID 32699268)
- [Air Pollutants results in increased abundance of [Acrolein co-treated with methacrylaldehyde co-treated with alpha-pinene co-treated with Ozone]] which results in increased oxidation of CDK5RAP2 mRNA (PMID 32699268)
- [Acrolein co-treated with methacrylaldehyde co-treated with alpha-pinene co-treated with Ozone] affects the expression of and affects the oxidation of CDK5RAP3 mRNA (PMID 32699268)
- [Air Pollutants results in increased abundance of [Acrolein co-treated with methacrylaldehyde co-treated with alpha-pinene co-treated with Ozone]] which affects the expression of and affects the oxidation of CDK5RAP3 mRNA (PMID 32699268)
- [Acrolein co-treated with methacrylaldehyde co-treated with alpha-pinene co-treated with Ozone] results in decreased expression of CDK6 mRNA (PMID 32699268)
- [Air Pollutants results in increased abundance of [Acrolein co-treated with methacrylaldehyde co-treated with alpha-pinene co-treated with Ozone]] which results in decreased expression of CDK6 mRNA (PMID 32699268)
- [Acrolein co-treated with methacrylaldehyde co-treated with alpha-pinene co-treated with Ozone] results in decreased expression of CDK8 mRNA (PMID 32699268)
- [Air Pollutants results in increased abundance of [Acrolein co-treated with methacrylaldehyde co-treated with alpha-pinene co-treated with Ozone]] which results in decreased expression of CDK8 mRNA (PMID 32699268)
- [Acrolein co-treated with methacrylaldehyde co-treated with alpha-pinene co-treated with Ozone] results in increased oxidation of CDKAL1 mRNA (PMID 32699268)
- [Air Pollutants results in increased abundance of [Acrolein co-treated with methacrylaldehyde co-treated with alpha-pinene co-treated with Ozone]] which results in increased oxidation of CDKAL1 mRNA (PMID 32699268)
- [Acrolein co-treated with methacrylaldehyde co-treated with alpha-pinene co-treated with Ozone] results in increased oxidation of CDKN1A mRNA (PMID 32699268)
- [Air Pollutants results in increased abundance of [Acrolein co-treated with methacrylaldehyde co-treated with alpha-pinene co-treated with Ozone]] which results in increased oxidation of CDKN1A mRNA (PMID 32699268)
- [Acrolein co-treated with methacrylaldehyde co-treated with alpha-pinene co-treated with Ozone] results in increased expression of CDS2 mRNA (PMID 32699268)
- [Air Pollutants results in increased abundance of [Acrolein co-treated with methacrylaldehyde co-treated with alpha-pinene co-treated with Ozone]] which results in increased expression of CDS2 mRNA (PMID 32699268)
- [Acrolein co-treated with methacrylaldehyde co-treated with alpha-pinene co-treated with Ozone] results in decreased expression of CELF1 mRNA (PMID 32699268)
- [Air Pollutants results in increased abundance of [Acrolein co-treated with methacrylaldehyde co-treated with alpha-pinene co-treated with Ozone]] which results in decreased expression of CELF1 mRNA (PMID 32699268)
- [Acrolein co-treated with methacrylaldehyde co-treated with alpha-pinene co-treated with Ozone] results in increased expression of CEMIP2 mRNA (PMID 32699268)
- [Air Pollutants results in increased abundance of [Acrolein co-treated with methacrylaldehyde co-treated with alpha-pinene co-treated with Ozone]] which results in increased expression of CEMIP2 mRNA (PMID 32699268)
